Organism: Escherichia coli K-12 MG1655
General function: response to zinc ion
Specific function: Involved in Fe(2+) uptake. Could be an iron-binding and/or electron-transfer component.

Gene Ontology:
Function: cellular response to DNA damage stimulus; periplasmic space; response to antibiotic; response to zinc ion

Protein: Iron uptake system component EfeO (efeO, b1018, UniProt P0AB24)